Pimozide
KEGG compound C07566

## Properties
- Formula: C28H29F2N3O
- Exact mass: 461.2279
- Mol weight: 461.54

## Comment
- Same as: D00560

## Cross-references
- CAS: 2062-78-4
- PubChem: 9769
- ChEBI: 8212
- PDB-CCD: 1II[PDBj]
- NIKKAJI: J3.698F
